HSD17B14 (Homo sapiens): relations recorded in Comparative Toxicogenomics Database

HSD17B14 is affected by 17beta-estradiol [PMID 21185374]; 5-aza-2'-deoxycytidine [PMID 23300844]; 8-Br-cAMP [PMID 22079614]; Aflatoxin B2 alpha [PMID 30157460]; BKM120 [PMID 36139627]; N(alpha)-methyl-L-tryptophan [PMID 31054353]; N,N-diethyl-m-toluamide [PMID 27091632]; N-methyl-4-phenylpyridinium [PMID 24810058]; aflatoxin B1 [PMID 27153756]; aristolochic acid A [PMID 33212167]; avobenzone [PMID 31016361]; benzo[a]pyrene [PMID 27901495, 30157460]; benzo[e]pyrene [PMID 30157460]; bisphenol A [PMID 19371625, 27685785, 29275510]; cisplatin [PMID 23300844, 27392435]; fipronil [PMID 27091632]; fluoxetine [PMID 37386098]; genistein [PMID 19371625]; hydrogen peroxide [PMID 18951874]; methapyrilene [PMID 30157460]; niclosamide [PMID 36318118]; rotenone [PMID 29955902]; silicon dioxide [PMID 25895662]; sotorasib [PMID 36139627]; sunitinib [PMID 31533062].
HSD17B14 is affected by temozolomide [PMID 31758290]; theophylline [PMID 18951874]; trametinib [PMID 36139627]; trichostatin A [PMID 24935251]; valproic acid [PMID 24935251, 28001369]; zearalenone [PMID 19371625].